Organism: Homo sapiens
Source: CancerGeneCensus, tumour types somatic

Members (2):
NUP214, PICALM

Category: AML;T-ALL